Pathway figure: Probiotics ameliorate DM
Paper: Engineering Probiotics for Diabetes Management: Advances, Challenges, and Future Directions in Translational Microbiology. Shenghao Zhang, et al. Int J Nanomedicine. 2024;19(NA). PMC11530765, F2
Automatic matches of the figure's words to Homo sapiens gene names (unchecked): CD79A, SOD1, SOD2, SOD3, CAT, CRAT, GLYAT, TNF, IL10, GCG, GLP1R, ZGLP1

Caption: Mechanism by which probiotics ameliorate DM. A) Probiotics enhance intestinal flora with preventing the invasion of pathogens and secreting bacteriocins or acidic substances.18 B) probiotics secrete SCFAs, thereby strengthen gut barrier, regulating immune system and producing GLP-1 which protecting the pancreas and promoting insulin secretion.45 C) Probiotics regulate the immune system, stimulate immune cells to secrete IL-10 and IgA, while reducing TNF-α, and exert anti-inflammatory effects.62 D) Probiotics possess antioxidant properties, regulating the activities of related factors, superoxide dismutase (SOD), CAT, nitric oxide (NO), and reactive oxygen species (ROS), through metabolic and signaling pathways.22
